Reaction: spermidine + Acceptor + H2O = propane-1,3-diamine + a reduced two electron carrier + 4-aminobutanal
Not balanced or not checked.
Compounds:
- spermidine (MNXM124; chebi:57834), C7H22N3, charge 3, SMILES [NH3+]CCCC[NH2+]CCC[NH3+]
- Acceptor (MNXM8975; keggC:C00028)
- H2O (WATER; mnx:WATER), H2O, charge 0, SMILES [H]O[H]
- propane-1,3-diamine (MNXM350; chebi:57484), C3H12N2, charge 2, SMILES [NH3+]CCC[NH3+]
- a reduced two electron carrier (MNXM36; metacycM:Donor-H2), H4*, charge 0, SMILES [H][*]([H])([H])[H]
- 4-aminobutanal (MNXM422; chebi:58264), C4H10NO, charge 1, SMILES [NH3+]CCCC=O

The same reaction in each source database:
- MetaCyc: spermidine + H2O + an oxidized electron carrier = propane-1,3-diamine + 4-aminobutanal + a reduced two electron carrier
- ModelSEED: H2O + Spermidine + Acceptor = 4-Aminobutanal + 1,3-Propanediamine + Donor-H2

Names: spermidine:acceptor oxidoreductase; SPERMIDINE-DEHYDROGENASE-RXN.c; spermidine dehydrogenase; spermidine:(acceptor) oxidoreductase
EC numbers: 1.5.99.6 (spermidine dehydrogenase)
Source identifiers: MetaCyc SPERMIDINE-DEHYDROGENASE-RXN, ModelSEED rxn27209
MetaNetX MNXR123885
